hsa-miR-211-5p
Homo sapiens, miRTarBase

Content: experimentally tested microRNA to target interactions; genes are those of the organism named

Repressed targets with strong evidence (38):
- ACSL4 (acyl-CoA synthetase long chain family member 4): Luciferase reporter assay, Western blotting, RNA-seq, qRT-PCR; PMID 32859232
- AP1S2 (adaptor related protein complex 1 subunit sigma 2): Luciferase reporter assay, Microarray, qRT-PCR, Western blot; PMID 24039954
- BCL2 (BCL2 apoptosis regulator): qRT-PCR, Western blot; qRT-PCR, Western blot, luciferasereporterassay; PMID 24960059, 31637455
- CCND1 (cyclin D1): Luciferase reporter assay, Western blot; PMID 25889927
- CDH5 (cadherin 5): Luciferase reporter assay (site gccaccuugggacaaaaagggaa); PMID 22235338
- CDK6 (cyclin dependent kinase 6): Luciferase reporter assay, Western blot; PMID 25889927
- CREB5 (cAMP responsive element binding protein 5): Immunofluorescence, Microarray, qRT-PCR, Western blot; PMID 22523078
- DDIT3 (DNA damage inducible transcript 3): Luciferase reporter assay, Microarray, qRT-PCR, Western blot; PMID 24039954
- DYRK1A (dual specificity tyrosine phosphorylation regulated kinase 1A): Luciferase reporter assay, Western blotting, qRT-PCR; PMID 34121317
- E2F3 (E2F transcription factor 3): Luciferase reporter assay, Western blotting, qRT-PCR, Immunoprecipitaion (IP) (site GGAAUAAGUUGGACCAAGGGAA); PMID 35174780
- ELOVL6 (ELOVL fatty acid elongase 6): Immunofluorescence, Microarray, qRT-PCR, Western blot; PMID 22523078
- HDAC9 (histone deacetylase 9): Luciferase reporter assay, Western blotting, qRT-PCR; PMID 32893379
- HMX1 (H6 family homeobox 1): Immunocytochemistry, Luciferase reporter assay, qRT-PCR, Western blot (site UCCCUUU); PMID 24641951
- IGF2R (insulin like growth factor 2 receptor): Luciferase reporter assay, Microarray, qRT-PCR, Western blot; PMID 24039954
- IGFBP5 (insulin like growth factor binding protein 5): Luciferase reporter assay, Microarray, qRT-PCR, Western blot; PMID 24039954
- IL10RA (interleukin 10 receptor subunit alpha): Luciferase reporter assay, Microarray, qRT-PCR, Western blot; PMID 26631117
- IL11 (interleukin 11): Luciferase reporter assay; Luciferase reporter assay, Microarray, qRT-PCR, Western blot; PMID 22629385, 24039954
- ITPR1 (inositol 1,4,5-trisphosphate receptor type 1): qRT-PCR, Western blot; PMID 24960059
- KCNMA1 (potassium calcium-activated channel subfamily M alpha 1): Microarray, LacZ reporter assay (site ACCACAATTAATTGTAATTAAGGGAAATGAATTATTAAAACAATTTT, ACCACAATTAATTGTAATTTACGCATATGAATTATTAAAACAATTTT); PMID 21072171
- M6PR (mannose-6-phosphate receptor, cation dependent): Luciferase reporter assay, Microarray, qRT-PCR, Western blot; PMID 24039954
- MAP2K1 (mitogen-activated protein kinase kinase 1): qRT-PCR, Western blot; PMID 24960059
- MUC4 (mucin 4, cell surface associated): Luciferase reporter assay, Microarray, qRT-PCR, Western blot (site UUUUGGGAGACUGGAAAAGGGAA, UUUUGGGAGACUGGAGGGCCCUU); PMID 27923652
- MX1 (MX dynamin like GTPase 1): Luciferase reporter assay; PMID 27121770
- NFAT5 (nuclear factor of activated T cells 5): Luciferase reporter assay, Microarray, qRT-PCR, Western blot; PMID 24039954
- NUAK1 (NUAK family kinase 1): Luciferase reporter assay, Western blot, qRT-PCR (site CUCUAAUAGAGGUUC--AAAGGGAA, UUGAGCCAACACCUAAAAGGGAG); PMID 23934065
- PDE3A (phosphodiesterase 3A): Luciferase reporter assay, Microarray, qRT-PCR, Western blot; PMID 24039954
- POU3F2 (POU class 3 homeobox 2): Luciferase reporter assay, Western blot (site AGCACAAAAGGGCGCTAAAAGGGAA, AGGGCAAATAGCCACTGGTAAAGGGAC); PMID 21435193
- RAB22A (RAB22A, member RAS oncogene family): Immunofluorescence, Microarray, qRT-PCR, Western blot; Luciferase reporter assay, Microarray, qRT-PCR, Western blot; PMID 22523078, 24039954
- SATB2 (SATB homeobox 2): Luciferase reporter assay, qRT-PCR, Western blot; PMID 25888635
- SERINC3 (serine incorporator 3): Luciferase reporter assay, Microarray, qRT-PCR, Western blot; PMID 24039954
- SNAI1 (snail family transcriptional repressor 1): Luciferase reporter assay; PMID 28057716
- SOX4 (SRY-box transcription factor 4): Luciferase reporter assay, qRT-PCR, Western blot (site 5'GUGCAAUUACAGCAAAAAGGGAU3', 5'GUGCAAUUACAGCAAAUUGCCAU3'); PMID 26823713
- SPARC (secreted protein acidic and cysteine rich): Immunohistochemistry, Luciferase reporter assay, qRT-PCR, Western blot; PMID 27230656
- SSRP1 (structure specific recognition protein 1): Luciferase reporter assay, Microarray, qRT-PCR, Western blot; Luciferase reporter assay, Western blotting, qRT-PCR (site UGAAAAUGAUUUAAUAAAGGGAA); PMID 24039954, 35474446
- TCF12 (transcription factor 12): Immunofluorescence, Microarray, qRT-PCR, Western blot; PMID 22523078
- TGFB1 (transforming growth factor beta 1): Luciferase reporter assay, qRT-PCR, Western blot; Luciferase reporter assay, qRT-PCR, Western blot (site UGCCUGGGGUCUCCAUCCCUGAC); PMID 23726841, 32720595
- TGFBR2 (transforming growth factor beta receptor 2): Luciferase reporter assay, Microarray, qRT-PCR, Western blot; PMID 24039954
- TXNIP (thioredoxin interacting protein): Luciferase reporter assay (site GAAGAUGAAAAGGGAA); PMID 27121770

Weak evidence from HITS-CLIP, PMID 19536157 (24):
- HLCS (holocarboxylase synthetase)
- RBM48 (RNA binding motif protein 48)
- KANSL1 (KAT8 regulatory NSL complex subunit 1)
- LURAP1 (leucine rich adaptor protein 1)
- HARS1 (histidyl-tRNA synthetase 1)
- ZNF385D (zinc finger protein 385D)
- ASGR1 (asialoglycoprotein receptor 1)
- DHODH (dihydroorotate dehydrogenase (quinone))
- LY6G6D (lymphocyte antigen 6 family member G6D)
- NUDT7 (nudix hydrolase 7)
- LRRC4 (leucine rich repeat containing 4)
- MED8 (mediator complex subunit 8)
- ZBTB8B (zinc finger and BTB domain containing 8B)
- SLC43A1 (solute carrier family 43 member 1)
- ZBTB43 (zinc finger and BTB domain containing 43)
- ADCY5 (adenylate cyclase 5)
- SEC31B (SEC31 homolog B, COPII component)
- CD44 (CD44 molecule (IN blood group))
- ADORA3 (adenosine A3 receptor)
- LY6G6F (lymphocyte antigen 6 family member G6F)
- ZCCHC24 (zinc finger CCHC-type containing 24)
- MRPS15 (mitochondrial ribosomal protein S15)
- ASIC4 (acid sensing ion channel subunit family member 4)
- NUP42 (nucleoporin 42)

Weak evidence from HITS-CLIP, PMID 21572407 (1):
IFTAP

Weak evidence from HITS-CLIP, PMID 23313552 (2):
- ETV3 (ETS variant transcription factor 3)
- MIDEAS (mitotic deacetylase associated SANT domain protein)

Weak evidence from HITS-CLIP, PMID 23706177 (2):
- MBNL1 (muscleblind like splicing regulator 1)
- AGO2 (argonaute RISC catalytic component 2)

Weak evidence from HITS-CLIP, PMID 23824327 (225):
SH2B3, SLC39A11, WWC2, MARCHF1, XRRA1, ARSL, ZNF22, ATF6B, STC2, MICA, NGDN, SP1, CDH8, ZWILCH, TLNRD1, MRPS27, PLCG1, TCF7L2, SYAP1, GAN, SH2D4A, NFATC1, FEM1B, SYNJ2BP, DPF2,
SPOP, ZBTB22, POU2F1, AS3MT, CHCHD3, SLC38A7, LINC00598, BID, SHOX2, SH3BP5L, ETF1, ANKFY1, UBE2J1, AGAP1, HTR1F, CCN4, MEX3A, FCRL4, HLA-DRB1, PRDM2, TMTC2, ENAH, FNBP1L, ARAP2, VN1R1,
AKAP13, MAFG, QTMAN, ALDH1A2, MAGEB4, EPCIP, FAM167B, EPHA4, SNAI2, CLNK, CCDC93, MCTP1, SLC43A2, SRCAP, SLC16A5, MRM3, CHCHD5, UGT2B28, PRSS38, SMAD6, MYRF, ZNF705A, MACF1, SPNS1, ARFGEF3,
SOS2, UFD1, MKKS, MYLK4, CDH4, CHRDL1, ATXN1, RAB14, CDC42EP4, PPP1CC, FZD8, ZNF689, STEAP4, KCTD11, KLHL40, BZW1, SAMD5, FSTL4, PTPRT, ANGPTL2, C6orf132, HLA-DRB5, MYO18A, BBS9, PADI2,
GTF3C3, ZBTB20, ZNF398, VASH1, ARLN, SYT6, PATJ, ALDH6A1, DENR, MDFI, FBXO31, POP4, ZSCAN22, GLP1R, DPF3, HRK, RORB, KNTC1, AMOTL2, ATXN7, WDR3, SERPINF2, RAB11FIP4, ELAPOR2, CCR5,
STRBP, PAQR7, ODF4, SLC22A6, SH3PXD2A, SOWAHC, IFT38, PNRC1, DNAJC30, ZNF623, ELP2, ABCC12, ABHD15, NPTX1, CAMK2G, CD28, RBM27, ZNF48, SLC39A9, ONECUT3, PALM2AKAP2, B4GALNT3, BMPR1A, PRICKLE4, A1CF,
TM4SF20, TECPR2, CACHD1, SLC27A2, CHCT1, GALNT10, WWC3, TTC39B, TTC38, AP5B1, HCFC2, IQCE, TOR1AIP1, CAPRIN1, CHORDC1, G3BP2, DNAJB5, NOTCH1, ATP6AP1L, LRRC55, DCAF7, SNX9, SFT2D2, ARHGAP6, ZNF362,
UNC13D, AK2, TMEM236, SERPINC1, PPP3R1, SAMD1, CPT1B, BCL7A, AFF4, ANKRD45, FAXC, CACNG8, SYNGR1, SRGAP1, GP2, TIGAR, PLAG1, RAB5B, DUSP10, VASP, RNF122, HCAR2, NOX5, SPIB, CEP97,
PHKG1, SMOC1, MYOCD, ADCYAP1R1, CCRL2, ZKSCAN4, GALNT1, NUDT3, SEMA4G, GPR45, DNAJC16, PDF, RPP40, JCAD, SRARP, HNRNPA2B1, ZNF747, PRLR, TMEM156, SACK1F, BRD4, BLOC1S5, SLC1A1, PI4K2A, BACH2

Weak evidence from HITS-CLIP, PMID 27418678 (1):
- KCNK6 (potassium two pore domain channel subfamily K member 6)

Weak evidence from HITS-CLIP, PMID 28735896 (1):
CHD5

Weak evidence from Immunoblot, Immunohistochemistry, qRT-PCR, PMID 23183822 (1):
- MMP9 (matrix metallopeptidase 9)

Weak evidence from PAR-CLIP, PMID 20371350 (6):
- IRF2BP2 (interferon regulatory factor 2 binding protein 2)
- PHF13 (PHD finger protein 13)
- FOXC1 (forkhead box C1)
- VAV3 (vav guanine nucleotide exchange factor 3)
- BMAL2 (basic helix-loop-helix ARNT like 2)
- XKR4 (XK related 4)

Weak evidence from PAR-CLIP, PMID 21572407 (4):
- CDC23 (cell division cycle 23)
- HOXC8 (homeobox C8)
- RAB10 (RAB10, member RAS oncogene family)
- MIER3 (MIER family member 3)

Weak evidence from PAR-CLIP, PMID 22012620 (7):
- ADAT2 (adenosine deaminase tRNA specific 2)
- CCDC43 (coiled-coil domain containing 43)
- IKZF2 (IKAROS family zinc finger 2)
- LSAMP (limbic system associated membrane protein)
- TBPL2 (TATA-box binding protein like 2)
- ZFHX3 (zinc finger homeobox 3)
- ZYG11B (zyg-11 family member B, cell cycle regulator)

Weak evidence from PAR-CLIP, PMID 22100165 (3):
- TSC22D2 (TSC22 domain family member 2)
- CACNA1C (calcium voltage-gated channel subunit alpha1 C)
- LIPC (lipase C, hepatic type)

Weak evidence from PAR-CLIP, PMID 22291592 (3):
- TLK2 (tousled like kinase 2)
- ZNF576 (zinc finger protein 576)
- TMEFF2 (transmembrane protein with EGF like and two follistatin like domains 2)

Weak evidence from PAR-CLIP, PMID 23446348 (6):
- POU2F2 (POU class 2 homeobox 2)
- OPN5 (opsin 5)
- TPPP (tubulin polymerization promoting protein)
- MTA3 (metastasis associated 1 family member 3)
- EID2B (EP300 interacting inhibitor of differentiation 2B)
- SEZ6L (seizure related 6 homolog like)

Weak evidence from PAR-CLIP, PMID 23592263 (8):
- BCAN (brevican)
- IL38 (interleukin 38)
- PLCXD3 (phosphatidylinositol specific phospholipase C X domain containing 3)
- RACGAP1 (Rac GTPase activating protein 1)
- SGPL1 (sphingosine-1-phosphate lyase 1)
- SOD2 (superoxide dismutase 2)
- SORCS2 (sortilin related VPS10 domain containing receptor 2)
- ZDHHC20 (zDHHC palmitoyltransferase 20)

Weak evidence from PAR-CLIP, PMID 26701625 (1):
- BCL9L (BCL9 like)

Weak evidence from PAR-CLIP, PMID 27292025 (2):
- NR3C1 (nuclear receptor subfamily 3 group C member 1)
- LINC03040 (long independently transcribed non-coding RNA 3040)

Weak evidence from qRT-PCR, PMID 24940696 (1):
- RRM2 (ribonucleotide reductase regulatory subunit M2)
